Proteins that act on one lipid class (a kind of Ganglioside), from SwissLipids.
SMILES: O([C@@H]1O[C@@H]([C@@H]([C@@H]([C@H]1O)O[C@]2(O[C@]([C@@H]([C@H](C2)O)NC(C)=O)([C@@H]([C@@H](CO)O[C@]3(O[C@]([C@@H]([C@H](C3)O)NC(C)=O)([C@@H]([C@@H](CO)O)O)[H])C(=O)[O-])O)[H])C([O-])=O)O)CO)C[C@@H]([C@@H](*)O)NC(=O)*

Proteins acting on it or on its members in Mus musculus (Mouse): St8sia6 (Alpha-2,8-sialyltransferase 8F)

Together, these records describe alpha-N-acetylneuraminosyl-(2->8)-alpha-N-acetylneuraminosyl-(2->3)-beta-D-galactosyl-(11')-ceramide.